Organism: Saccharomyces cerevisiae S288c
Source: YEASTRACT+
Targets: 241 genes: 0 with DNA binding evidence, 241 with expression evidence, 0 with both
Sign: positive means that the factor raises the gene's expression

Microarray analysis - WT vs TF Deletion (indirect evidence; Reimand 2010, PMID 20385592). Strain BY4741; S288C; R1158. Condition: Standard YPD conditions Dataset ewxtracted from The Longhorn Array Database (LAD). Transcription factor gene deletion. Genes positively regulated (183):
YBR089W, OPY1, CKS1, MRPS9, ARA1, TYR1, YBR184W, GPX2, TSC10, MRPL37, RRP7, MRPL32, TRM8, PCL2, YFH1, ARP2, GCV1, RUB1, ADK1, RNH202, MRPL35, MRP1, DXO1, GUK1, SMB1,
VHR2, UBC6, OXA1, RPL22B, YFR006W, ERJ5, USE1, LCL3, MRH4, SCM4, CLB1, MRPL9, TOS2, PHB2, RTT102, GOS1, TIM10, GIC1, PTC7, YCK1, CRP1, MRPL6, RPN10, AYR1, RPI1,
RHO3, MOB1, VHR1, AGE2, GVP36, TIM44, DOT5, EST3, BET1, ERG20, LSM1, SPC1, HAM1, IME1, NNF1, RSM7, BAT2, DBR1, CUE2, HIF1, RTT109, MLO50, SIC1, ARP6, ICT1,
MAS1, YLR179C, TOS4, PEX13, HCR1, UPS1, NMT1, NEJ1, SEC22, YLR269C, SEC72, YLR294C, PDP3, GTR1, GIM5, CFF1, TEM1, RCF1, YOX1, CDC5, SAM37, AEP1, YMR099C, TIF34, SPT21,
SSO2, ICY1, CLN1, ERG8, MRPL44, CUE1, DSK2, MRPL33, TDA1, YMR294W-A, LIP1, PRE5, ADH6, YMR321C, ATP11, DAL82, ZIM17, STB1, PCL1, MRPL10, PDR17, GIS2, MRPL17, SSU72, YAF9,
MIC27, MKS1, COG5, TIM23, RCF2, MRPL50, ARC35, MRPS12, DCP1, CDC33, MDY2, TPT1, RFC4, TRM10, HIR2, WHI2, CDC21, MRM1, ENV9, HEM4, FRT1, MSC6, SNX3, SCP1, SAM4,
BBP1, CBP3, RKM1, CUP9, SVS1, PRM4, POC4, HHO1, SPC29, TFB2, VPS30, MRP51, SEN54, VPS28, TIM50, SWI1, BRR1, MAY24, BET2, AIM2, DEP1, MRPL16, YBL028C, POP8, LDB7,
HTB2, ETR1, MUM2, HSP26, UBC4, ICS3, MRPL8, GYP6

Microarray analysis - WT vs TF Deletion (indirect evidence; Reimand 2010, PMID 20385592). Strain BY4741; S288C; R1158. Condition: Standard YPD conditions Dataset ewxtracted from The Longhorn Array Database (LAD). Transcription factor gene deletion. Genes negatively regulated (58):
PHO5, SLI15, STP4, YDR222W, HTA1, DST1, YGR067C, TPO2, YGR139W, ECL1, RIE1, YGR259C, TNA1, YHR214W-A, CSS1, NRE1, ESS1, SFK1, GAL2, YLR297W, SKI2, CTR3, ZDS2, PML39, YAP1,
RCH1, YPK2, GAT2, NDE1, YMR181C, RGM1, PRM1, YGP1, AQR1, YNL034W, ARE2, YNR066C, YNR071C, HXT11, HPF1, NRT1, ECM3, THI80, PEX27, COT1, AMF1, YOR379C, FRE5, CIP1, YPR077C,
GLD1, BDH1, SSA1, YAR068W, UGA2, YRO2, LOH1, YBL101W-A

Regulon: HIR1 regulon
Systematic name: YBL008W
Product: Hir1p
